EC 2.7.11.26: tau-protein kinase (BRENDA) (part 6 of 9)
Molecular weight in Homo sapiens: 45000 Da (SDS-PAGE) [Song 1995]; 23000 Da (1 * 30000 + 1 * 23000, catalytic and regulatory subunit, SDS-PAGE) [Imahori 1997]; 30000 Da (1 * 30000 + 1 * 23000, catalytic and regulatory subunit, SDS-PAGE) [Imahori 1997]; 45000 Da (isoenzyme TPKI, SDS-PAGE) [Imahori 1997]; 30000 Da (recombinant TPKII, SDS-PAGE) [Evans 2000]; 35000 Da (gel filtration) [Kitano-Takahashi 2007]; 38620 Da (calculated) [Kitano-Takahashi 2007]; 39000 Da (1 * 39000, SDS-PAGE) [Kitano-Takahashi 2007]; 100000 Da (immunoprecipitation, lysosomal degradation product of full-length TTBK1) [Sato 2006]; 142700 Da (predicted) [Sato 2006]; 230000 Da (immunoprecipitation, full-length TTBK1 migrates to 230 kDa because of the negative charge of the polyglutamate sequence and the protein modification) [Sato 2006]; 72000 Da (SDS-PAGE) [Lebouvier 2008]; 47000 Da (SDS-PAGE) [Boom 2009]
pH optimum in Homo sapiens: 7.5 (assay at) [Cho 2003, Cho 2004, Stoothoff 2005, Hanger 2007]; 7.2 (assay at) [Hamdane 2003, Chun 2004, Nehme 2015, Saeki 2011]; 7.4 (assay at) [Hernandez 2004, Zhang 2006]
Temperature optimum in Homo sapiens: 30 °C (assay at) [Cho 2003, Cho 2004, Stoothoff 2005, Zhang 2006, Chun 2004, Hanger 2007, Nehme 2015, Saeki 2011]; 37 °C (assay at) [Hamdane 2003, Hernandez 2004]
Thermal stability in Homo sapiens: 95 °C (10 min, inactivation) [Chun 2004]
Crystal structure in Homo sapiens: hanging drop vapour-diffusion method, prismatic crystals, orthorhombic space group P2(1)2(1)2(1), unit cell parameters a = 82.9, b = 86.1, c = 178.1 A [Aoki 2000]; purified recombinant Leu-Glu-His6-tagged GSK3beta in complex with ATP or ATP analogue AMP-PNP, 10 mg/ml protein, 2 mM ATP or AMP-PNP, 12-14% w/v PEG 6000, 100 mM NaCl, 5 mM MgCl2, 10% v/v glycerol, in 100 mM HEPES-NaOH, pH 7.5, hanging drop vapor diffusion method, 4°C, several days, soaking in 0.1 mM ethylmercuric thiosalicylate at pH 7.5 for 1 h, cryoprotection by 30% w/v D-sorbitol, X-ray diffraction structure determination and analysis at 1.7-2.6 A resolution [Aoki 2004]; by hanging-drop vapour-diffusion method, crystals belong to space group P212121, with unit-cell parameters a = 55.6, b = 113.7, c = 117.3 A, alpha = beta = gamma = 90.0°, to 2.9 A resolution [Kitano-Takahashi 2007]; enzyme complexed with the Cdk2 inhibitor WHI-P180, using 0.1 M Tris pH 8.5, 10% (v/v) glycerol, 2.0 M sodium/potassium phosphate at 4°C [Marcotte 2020]; isoform TTBK2 kinase domain with ADP, using 0.1 M Tris pH 8.5, 10% (v/v) glycerol and 2 M Na/K phosphate [Bao 2021]
Cloning in Homo sapiens: TPKI/GSK-3beta-interacting proteins from a human brain cDNA library in a yeast two-hybrid system [Hoshi 1996]; after cloning and cDNA analysis TPKI is found to be identical with glycogen synthase kinase 3beta, the catalytic subunit of TPKII is identical with cdc2-related kinase, PSSALRE/Cdk5 [Imahori 1997]; cDNA cloned and expressed in Escherichia coli BL21(DE3) [Aoki 2000]; tau protein kinase II, full length human cdk5 gene inserted into baculovirus genome [Evans 2000]; recombinant TPKII cdk5/p20 [Lund 2001]; expression of GSK3beta in Escherichia coli in fusion with a Leu-Glu-His6-tag at the C-terminus [Aoki 2004]; transient expression of HA-tagged wild-type and mutant enzymes in CHO cells [Cho 2003, Cho 2004]; transient co-expression of human tau long isoform, HA-tagged GSK3beta, and GST-tagged GFP-fusion FRAT-2 protein in HEK-293 cells [Stoothoff 2005]; expressed in Neuro2a cells [Zhang 2006]; expression of GST-fusion SGK1 in COS-1 cells in the cytoplasm, coexpression with protein 14-3-3 or addition of serum leads to relocation of the enzyme in the nucleus [Chun 2004]; TTBK2 kinase domain (residues 1-331) of TTBK2 subcloned into pBiEx-3 vector, expressed in insect cells with a baculovirus overexpression system [Kitano-Takahashi 2007]; HA- and myc-tagged full-length TTBK1 expressed in COS-7 cells, HA-TTBK1 expressed in HEK293 cells and in mock-transfected cells, recombinant full length TTBK1 expressed in Escherichia coli or baculovirus-infected Sf-9 insect cells [Sato 2006]; expressed in CHO cells [Lebouvier 2008]; using a baculovirus expression system [Saitoh 2009]; expressed in Escherichia coli BL21-CodonPlus (DE3) cells [Ye 2009]; expressed in Saccharomyces cerevisiae [Cheenpracha 2009]; recombinant expression of GST-tagged enzyme in Escherichia coli strain BL21-CodonPlus(DE3) [Ye 2013]; GSK-3beta consists of two splice variants, the major short form (GSK-3beta1) and the minor long form (GSK-3beta2), whose structural difference is the insert of only 13 amino acid residues to the C-terminal side of the catalytic site of GSK-3beta1, recombinant expression of isozymes GSK-3beta1 and GSK-3beta2 in HEK-293T cells [Saeki 2011]; recombinant overexpression of myc-tagged human TTBK1 in HEK-293 cells [Lund 2012]; GSK-3 exists as two isoforms, alpha and beta, which share 85% sequence identity and are encoded by distinct genes located on chromosomes 19 and 3, respectively. Isozyme GSK-3beta occurs in two splicing variants, GSK-3beta1 and GSK-3beta2, that differ by the presence of an additional insertion of 13 amino acids [Hanger 2011]
Cloning in Homo sapiens: phylogenetic tree [Kumar Dasappa 2013]; transient transfection of GST-tagged enzyme into HEK-293 cells coexpression with recombinant tau, coexpression of wild-type GSK-3alpha and wild-type GSK-3beta enhances Tau phosphorylation at Ser396 and Ser404 [Buescher 2010]; recombinant expression of GST-tagged GSK3beta1 and GSKbeta2 in HEK-293 cells, coepression with FLAG-tagged tau protein isoform 2 [Soutar 2010]; the tau tubulin kinase 2 kinase domain is expressed in Escherichia coli C2523 cells [Marcotte 2020]; expressed in Mus musculus line 141 [Ikezu 2020]; isoform TTBK2 kinase domain is expressed in Escherichia coli strain NEB2523 [Bao 2021]; expressed in Xenopus laevis oocytes [Nieding 2016]
Purification in Homo sapiens: recombinant isoenzyme TPHII [Evans 2000]; recombinant Leu-Glu-His6-tagged GSK3beta from Escherichia coli [Aoki 2004]; centrifugation, sonication, gel filtration, metal affinity chromatography, to homogeneity [Kitano-Takahashi 2007]; Ni-NTA resin and by gel filtration [Sato 2006]; GSTrap affinity chromatography [Ye 2009]; recombinant GST-tagged enzyme from Escherichia coli strain BL21-CodonPlus(DE3) by glutathione affinity chromatography and tag cleavage by thrombin [Ye 2013]; recombinant GST-tagged enzyme from HEK-293 cells by glutathione affinity chromatography [Buescher 2010]; recombinant GST-tagged GSK3beta1 and GSKbeta2 from HEK-293 cells by glutathione affinity chromatography [Soutar 2010]; Ni-NTA agarose resin column chromatography and Superdex 75 gel filtration [Marcotte 2020]; nickel resin column chromatography and Superdex 75 gel filtration [Bao 2021]
Application in Homo sapiens: medicine (brain pathology in investigation of Alzheimers's disease, human tau phosphorylated by the kinase carries an epitope of the paired helical filaments that accumulate in the brain) [Song 1995]; medicine (TPKI/GSK-3beta plays a key role in the pathogenesis of Alzheimer disease, tau protein kinases I and II are candidate enzymes responsible for hyperphosphorylation of tau to induce formation of paired helical filaments) [Hoshi 1996, Imahori 1997]; medicine [Aoki 2000, Evans 2000, Lund 2001, Mukai 2002, Rank 2002]; pharmacology (anti-bodies highly specific for toxic amyloid oligomer subspecies may reduce toxicity via reduction of GSK-3beta amount in Alzheimer's disease therapeutic strategy) [Ma 2006]; medicine (TTBK1 is located on human chromosome 6p21.1. It is a neuron-specific dual kinase involved in tau phosphorylation at Alzheimers disease-related sites and is also associated with tau aggregation) [Sato 2006]; medicine GSK3 is an important therapeutic target for gliomas [Kotliarova 2008]; medicine (a significant inverse correlation is observed between level of phospho-GSK-3beta at the time of reperfusion and the extent of myocardium infarction in heart, phospho-GSK-3beta is a determinant of myocardial tolerance against reperfusion-induced necrosis. Thus, GSK-3beta is a target of therapy for cardioprotection upon reperfusion. Inactivation of GSK-3beta by phosphorylation at Ser9 elevates the threshold for mitochondrial permeability transition pore opening, which reduces myocyte necrosis.) [Miura 2009b]; medicine (GSK-3beta is a therapeutic target in cancer treatment) [Santo 2010]; drug development (tau kinase are drug target candidates for small molecule inhibitors) [Kumar Dasappa 2013]; drug development (glycogen synthase kinase-3 activity and substrate phosphorylation, e.g. glycogen synthase, tau, CRMP2 and amyloid precursor protein, are reported to be abnormally high in both Type 2 diabetes and Alzheimer's disease. The enzyme GSK3 is a target for development of isozyme- and splice variant-selective inhibitors) [Soutar 2010]; drug development (glycogen synthase kinase-3 activity and substrate phosphorylation, e.g. glycogen synthase, tau, CRMP2 and amyloid precursor protein, are reported to be abnormally high in both Type 2 diabetes and Alzheimer's disease. The enzyme GSK3 is a target for development of isozyme-selective inhibitors) [Soutar 2010]; medicine (isoform TTBK1 is a target for the treatment of neurodegenerative diseases) [Nozal 2019]
Names used in Homo sapiens: glycogen synthase kinase-3 alpha [Delcommenne 1998]; glycogen synthase kinase 3beta [Lau 1999, Stambolic 1994, Aoki 2004, Cho 2003, van Eersel 2009, Cortes-Gomez 2020]; GSK-3beta [Lau 1999, Hernandez 2004, Ma 2006, Hanger 2007, Kang 2009, Saitoh 2009, Ye 2009, Song 2009, Dobocan 2009, Goodarzi 2009, Chan 2009, Kim 2009, Cheenpracha 2009, Miura 2009b, Osakada 2009, Takahashi-Yanaga 2009, Deming 2009, Voss 2009, Greco 2009, Santo 2010, Ye 2013, Buescher 2010, Jiang 2015]; GSK-3 [Stambolic 1994, Ali 2001, Hernandez 2004, Zhang 2006, Yamauchi 2010, Manceur 2009, Hanger 2011, Buescher 2010]; glycogen synthase kinase-3 [Ali 2001, Hernandez 2004, Zhang 2006, Yamauchi 2010, Koh 2009, Gimenez-Cassina 2009, Wu 2009, Castano 2010, LaPointe 2009, Manceur 2009, Thompson 2009, Hanger 2011, Buescher 2010, Soutar 2010]; tau protein kinase I/GSK-3beta/kinaseFA [Song 1995]; TPKI/GSK-3beta/FA [Song 1995]; tau protein kinase I/glycogen synthase kinase 3beta [Hoshi 1996, Aoki 2000]; TPKI/GSK-3beta [Hoshi 1996]; TPK [Imahori 1997]; tau protein kinase II (cdk5/p20) [Lund 2001]; GSK3beta [Aoki 2004, Cho 2003, Cho 2004, Stoothoff 2005, van Eersel 2009, Nehme 2015, Kumar Dasappa 2013, Soutar 2010, Cortes-Gomez 2020, Llorach-Pares 2018]; see also EC 2.7.11.1 [Aoki 2004, Cho 2003, Hernandez 2004, Cho 2004, Stoothoff 2005]; tau-protein kinase I [Aoki 2004]; TPK I [Aoki 2004]; see also EC 2.7.11.22 [Hamdane 2003]; p25-Cdk5 kinase complex [Hamdane 2003]; glycogen synthase kinase 3 beta [Cho 2004, Stoothoff 2005]; cAMP-dependent protein kinase A [Zhang 2006]; see also EC 2.7.11.1 and EC 2.7.11.11 [Zhang 2006]; PKA [Zhang 2006]; protein kinase-A [Zhang 2006]; glycogen synthase kinase-3beta [Ma 2006, Hanger 2007, Kang 2009, Saitoh 2009, Ye 2009, Song 2009, Dobocan 2009, Goodarzi 2009, Chan 2009, Kim 2009, Cheenpracha 2009, Miura 2009b, Osakada 2009, Takahashi-Yanaga 2009, Deming 2009, Voss 2009, Greco 2009, Santo 2010, Ye 2013]; tau kinase [Ma 2006]; cyclin-dependent kinase 5 [Lambourne 2005]; glycogen synthase kinase-3alphabeta [Lambourne 2005]; see also EC 2.7.11.1 and EC 2.7.11.22 [Lambourne 2005]; protein kinase 1 [Chun 2004]; serum- and glucocorticoid-induced protein kinase 1 [Chun 2004]; SGK1 [Chun 2004]; cf. EC 2.7.11.1 [Hanger 2007]; Tau-tubulin kinase 1 [Hanger 2007, Sato 2006, Lund 2012, Xu 2010, Ikezu 2020, Jana 2020]; tau-tubulin kinase 2 [Kitano-Takahashi 2007]; TTBK2 [Kitano-Takahashi 2007, Liao 2015, Marcotte 2020, Nieding 2016, Bernatik 2020]; TTBK1 [Sato 2006, Lund 2012, Xu 2010, Ikezu 2020, Nozal 2019]
Names used in Homo sapiens: Syk (common tyrosine kinase of tau and alpha-synuclein) [Lebouvier 2008]; glycogen synthase kinase 3 [Kotliarova 2008]; GSK3 [Kotliarova 2008, Thompson 2009, Soutar 2010]; serine-threonine kinase [Kotliarova 2008]; glycogen synthase kinase-3beta (isoform) [Boom 2009]; GSK-3beta (isoform) [Boom 2009, Koh 2009, Gimenez-Cassina 2009, Wu 2009, LaPointe 2009]; GSK-3alpha (isoform) [Koh 2009, Wu 2009, Castano 2010]; GSK-3beta1 (isoform) [Castano 2010]; GSK-3beta2 (neuron-specific isoform) [Castano 2010]; GSK 3-beta [Jahnke 2009]; glycogen synthase kinase 3-beta [Nehme 2015]; glycogen synthase kinase-3beta1 [Saeki 2011]; glycogen synthase kinase-3beta2 [Saeki 2011]; GSK-3beta1 [Saeki 2011]; GSK-3beta2 [Saeki 2011]; tau protein kinase [Liao 2015, Kumar Dasappa 2013, Llorach-Pares 2018]; tau tubulin kinase 2 [Liao 2015, Marcotte 2020, Nieding 2016, Bernatik 2020]; GSK3B [Kumar Dasappa 2013, Soutar 2010]; GSK-3alpha [Buescher 2010]; GSK3A [Soutar 2010]; GSK3alpha [Soutar 2010]; tauprotein kinase [Ranganadha Reddy 2014]; tau-tubulin kinase [Bao 2021]; TTBK1 isoform [Bao 2021]; TTBK2 isoform [Bao 2021]; Tau tubulin kinase 1 [Nozal 2019]; TTBK1 (isoform) [Jana 2020]; casein kinase 1 delta [Llorach-Pares 2018]; CK1delta [Llorach-Pares 2018]; glycogen synthetase kinase-3 beta [Llorach-Pares 2018]
pH Optimum in Homo sapiens: 7.2 assay at [Lund 2012]
IC50 (mM) in Homo sapiens: 0.0000095 isoform TTBK1, pH and temperature not specified in the publication Mus musculus BIIB-TTBKi-284 0.000738 isoform TTBK1, pH and temperature not specified in the publication Homo sapiens 4-(2-amino-5,6,7,8-tetrahydropyrimido[4',5':3,4]cyclohept[1,2-b]indol-11-yl)-2-methyl-3-butyn-2-ol 0.000801 isoform TTBK1, pH and temperature not specified in the publication Homo sapiens 4-(2-amino-5,6,7,8-tetrahydropyrimido[4',5':3,4]cyclohept[1,2-b]indol-11-yl)-2-methyl-3-butyn-2-ol [Bao 2021]

References:
[Delcommenne 1998] Delcommenne, M.; Tan, C.; Gray, V.; Rue, L.; Woodgett, J.; Dedhar, S. Phosphoinositide-3-OH kinase-dependent regulation of glycogen synthase kinase 3 and protein kinase B/AKT by the integrin-linked kinase (1998), Proc. Natl. Acad. Sci. USA, 95, 11211-11216.
[Lau 1999] Lau, K.F.; Miller, C.C.; Anderton, B.H.; Shaw, P.C. Molecular cloning and characterization of the human glycogen synthase kinase-3beta promoter (1999), Genomics, 60, 121-128.
[Stambolic 1994] Stambolic, V.; Woodgett, J.R. Mitogen inactivation of glycogen synthase kinase-3 beta in intact cells via serine 9 phosphorylation (1994), Biochem. J., 303, 701-704.
[Ali 2001] Ali, A.; Hoeflich, K.P.; Woodgett, J.R. Glycogen synthase kinase-3: properties, functions, and regulation (2001), Chem. Rev., 101, 2527-2540.
[Song 1995] Song, J.S.; Yang, S.D. tau Protein kinase I/GSK-3b/kinase FA in heparin phosphorylates Tau on Ser199, Thr231, Ser235, Ser262, Ser369, and Ser400 sites phosphorylated in Alzheimer disease brain (1995), J. Protein Chem., 14, 95-105.
[Hoshi 1996] Hoshi, M.; Takashima, A.; Noguchi, K.; Murayama, M.; Sato, M.; Kondo, S.; Saitoh, Y.; Ishiguro, K.; Hoshino, T.; Imahori, K. Regulation of mitochondrial pyruvate dehydrogenase activity by tau protein kinase I/glycogen synthase kinase 3beta in brain (1996), Proc. Natl. Acad. Sci. USA, 93, 2719-2723.
[Imahori 1997] Imahori, K.; Uchida, T. Physiology and pathology of tau protein kinases in relation to Alzheimer's disease (1997), J. Biochem., 121, 179-188.
[Aoki 2000] Aoki, M.; Iwamoto-Sugai, M.; Sugiura, I.; Sasaki, C.; Hasegawa, T.; Okumura, C.; Sugio, S.; Kohno, T.; Matsuzaki, T. Expression, purification and crystallization of human tau-protein kinase I/glycogen synthase kinase-3beta (2000), Acta Crystallogr. Sect. D, 56, 1464-1465.
[Evans 2000] Evans, D.B.; Rank, K.B.; Bhattacharya, K.; Thomsen, D.R.; Gurney, M.E.; Sharma, S.K. tau Phosphorylation at serine 396 and serine 404 by human recombinant tau protein kinase II inhibits tau's ability to promote microtubule assembly (2000), J. Biol. Chem., 275, 24977-24983.
[Lund 2001] Lund, E.T.; McKenna, R.; Evans, D.B.; Sharma, S.K.; Mathews, W.R. Characterization of the in vitro phosphorylation of human tau by tau protein kinase II (cdk5/p20) using mass spectrometry (2001), J. Neurochem., 76, 1221-1232.
[Mukai 2002] Mukai, F.; Ishiguro, K.; Sano, Y.; Fujita, S.C. Alternative splicing isoform of tau protein kinase I/glycogen synthase kinase 3beta (2002), J. Neurochem., 81, 1073-1083.
[Rank 2002] Rank, K.B.; Pauley, A.M.; Bhattacharya, K.; Wang, Z.; Evans, D.B.; Fleck, T.J.; Johnston, J.A.; Sharma, S.K. Direct interaction of soluble human recombinant tau protein with Abeta 1-42 results in tau aggregation and hyperphosphorylation by tau protein kinase II (2002), FEBS Lett., 514, 263-268.
[Aoki 2004] Aoki, M.; Yokota, T.; Sugiura, I.; Sasaki, C.; Hasegawa, T.; Okumura, C.; Ishiguro, K.; Kohno, T.; Sugio, S.; Matsuzaki, T. Structural insight into nucleotide recognition in tau-protein kinase I/glycogen synthase kinase 3 beta (2004), Acta Crystallogr. Sect. D, 60, 439-446.
[Cho 2003] Cho, J.H.; Johnson, G.V. Glycogen synthase kinase 3beta phosphorylates tau at both primed and unprimed sites. Differential impact on microtubule binding (2003), J. Biol. Chem., 278, 187-193.
[Hamdane 2003] Hamdane, M.; Sambo, A.V.; Delobel, P.; Begard, S.; Violleau, A.; Delacourte, A.; Bertrand, P.; Benavides, J.; Buee, L. Mitotic-like tau phosphorylation by p25-Cdk5 kinase complex (2003), J. Biol. Chem., 278, 34026-34034.
[Hernandez 2004] Hernandez, F.; Perez, M.; Lucas, J.J.; Mata, A.M.; Bhat, R.; Avila, J. Glycogen synthase kinase-3 plays a crucial role in tau exon 10 splicing and intranuclear distribution of SC35. Implications for Alzheimer's disease (2004), J. Biol. Chem., 279, 3801-3806.
[Cho 2004] Cho, J.H.; Johnson, G.V. Glycogen synthase kinase 3 beta induces caspase-cleaved tau aggregation in situ (2004), J. Biol. Chem., 279, 54716-54723.
[Stoothoff 2005] Stoothoff, W.H.; Cho, J.H.; McDonald, R.P.; Johnson, G.V. FRAT-2 preferentially increases glycogen synthase kinase 3 beta-mediated phosphorylation of primed sites, which results in enhanced tau phosphorylation (2005), J. Biol. Chem., 280, 270-276.
[Zhang 2006] Zhang, Y.; Li, H.L.; Wang, D.L.; Liu, S.J.; Wang, J.Z. A transitory activation of protein kinase-A induces a sustained tau hyperphosphorylation at multiple sites in N2a cells-imply a new mechanism in Alzheimer pathology (2006), J. Neural Transm., 2, 1-11.
[Ma 2006] Ma, Q.L.; Lim, G.P.; Harris-White, M.E.; Yang, F.; Ambegaokar, S.S.; Ubeda, O.J.; Glabe, C.G.; Teter, B.; Frautschy, S.A.; Cole, G.M. Antibodies against beta-amyloid reduce abeta oligomers, glycogen synthase kinase-3beta activation and tau phosphorylation in vivo and in vitro (2006), J. Neurosci. Res., 83, 374-384.
[Lambourne 2005] Lambourne, S.L.; Sellers, L.A.; Bush, T.G.; Choudhury, S.K.; Emson, P.C.; Suh, Y.H.; Wilkinson, L.S. Increased tau phosphorylation on mitogen-activated protein kinase consensus sites and cognitive decline in transgenic models for Alzheimer's disease and FTDP-17: evidence for distinct molecular processes underlying tau abnormalities (2005), Mol. Cell. Biol., 25, 278-293.
[Chun 2004] Chun, J.; Kwon, T.; Lee, E.J.; Kim, C.H.; Han, Y.S.; Hong, S.K.; Hyun, S.; Kang, S.S. 14-3-3 Protein mediates phosphorylation of microtubule-associated protein tau by serum- and glucocorticoid-induced protein kinase 1 (2004), Mol. Cells, 18, 360-368.
[Hanger 2007] Hanger, D.P.; Byers, H.L.; Wray, S.; Leung, K.Y.; Saxton, M.J.; Seereeram, A.; Reynolds, C.H.; Ward, M.A.; Anderton, B.H. Novel phosphorylation sites in tau from Alzheimer brain support a role for casein kinase 1 in disease pathogenesis (2007), J. Biol. Chem., 282, 23645-23654.
[Kitano-Takahashi 2007] Kitano-Takahashi, M.; Morita, H.; Kondo, S.; Tomizawa, K.; Kato, R.; Tanio, M.; Shirota, Y.; Takahashi, H.; Sugio, S.; Kohno, T. Expression, purification and crystallization of a human tau-tubulin kinase 2 that phosphorylates tau protein (2007), Acta Crystallogr. Sect. F, 63, 602-604.
[Sato 2006] Sato, S.; Cerny, R.L.; Buescher, J.L.; Ikezu, T. Tau-tubulin kinase 1 (TTBK1), a neuron-specific tau kinase candidate, is involved in tau phosphorylation and aggregation (2006), J. Neurochem., 98, 1573-1584.
[Lebouvier 2008] Lebouvier, T.; Scales, T.M.; Hanger, D.P.; Geahlen, R.L.; Lardeux, B.; Reynolds, C.H.; Anderton, B.H.; Derkinderen, P. The microtubule-associated protein tau is phosphorylated by Syk (2008), Biochim. Biophys. Acta, 1783, 188-192.
[Kotliarova 2008] Kotliarova, S.; Pastorino, S.; Kovell, L.C.; Kotliarov, Y.; Song, H.; Zhang, W.; Bailey, R.; Maric, D.; Zenklusen, J.C.; Lee, J.; Fine, H.A. Glycogen synthase kinase-3 inhibition induces glioma cell death through c-MYC, nuclear factor-kappaB, and glucose regulation (2008), Cancer Res., 68, 6643-6651.
[Yamauchi 2010] Yamauchi, K.; Kurosaka, A. Expression and function of glycogen synthase kinase-3 in human hair follicles (2010), Arch. Dermatol. Res., 302, 263-270.
[Boom 2009] Boom, A.; Authelet, M.; Dedecker, R.; Frederick, C.; Van Heurck, R.; Daubie, V.; Leroy, K.; Pochet, R.; Brion, J.P. Bimodal modulation of tau protein phosphorylation and conformation by extracellular Zn2+ in human-tau transfected cells (2009), Biochim. Biophys. Acta, 1793, 1058-1067.
[Kang 2009] Kang, N.S.; Lee, G.N.; Kim, C.H.; Bae, M.A.; Kim, I.; Cho, Y.S. Identification of small molecules that inhibit GSK-3beta through virtual screening (2009), Bioorg. Med. Chem. Lett., 19, 533-537.
[Saitoh 2009] Saitoh, M.; Kunitomo, J.; Kimura, E.; Hayase, Y.; Kobayashi, H.; Uchiyama, N.; Kawamoto, T.; Tanaka, T.; Mol, C.D.; Dougan, D.R.; Textor, G.S.; Snell, G.P.; Itoh, F. Design, synthesis and structure-activity relationships of 1,3,4-oxadiazole derivatives as novel inhibitors of glycogen synthase kinase-3beta (2009), Bioorg. Med. Chem., 17, 2017-2029.
[Ye 2009] Ye, Q.; Xu, G.; Lv, D.; Cheng, Z.; Li, J.; Hu, Y. Synthesis and biological evaluation of novel 4-azaindolyl-indolyl-maleimides as glycogen synthase kinase-3beta (GSK-3beta) inhibitors (2009), Bioorg. Med. Chem., 17, 4302-4312.
[Song 2009] Song, S.; Mazurek, N.; Liu, C.; Sun, Y.; Ding, Q.Q.; Liu, K.; Hung, M.C.; Bresalier, R.S. Galectin-3 mediates nuclear beta-catenin accumulation and Wnt signaling in human colon cancer cells by regulation of glycogen synthase kinase-3beta activity (2009), Cancer Res., 69, 1343-1349.
[Koh 2009] Koh, S.H.; Kim, S.H.; Kim, H.T. Role of glycogen synthase kinase-3 in L-DOPA-induced neurotoxicity (2009), Expert. Opin. Drug Metab. Toxicol., 5, 1359-1368.
[Gimenez-Cassina 2009] Gimenez-Cassina, A.; Lim, F.; Cerrato, T.; Palomo, G.M.; Diaz-Nido, J. Mitochondrial hexokinase II promotes neuronal survival and acts downstream of glycogen synthase kinase-3 (2009), J. Biol. Chem., 284, 3001-3011.
[Wu 2009] Wu, C.H.; Yeh, S.H.; Tsay, Y.G.; Shieh, Y.H.; Kao, C.L.; Chen, Y.S.; Wang, S.H.; Kuo, T.J.; Chen, D.S.; Chen, P.J. Glycogen synthase kinase-3 regulates the phosphorylation of severe acute respiratory syndrome coronavirus nucleocapsid protein and viral replication (2009), J. Biol. Chem., 284, 5229-5239.
[Dobocan 2009] Dobocan, M.C.; Sadvakassova, G.; Congote, L.F. Chaperonin 10 as an endothelial-derived differentiation factor: role of glycogen synthase kinase-3 (2009), J. Cell. Physiol., 219, 470-476.
[Goodarzi 2009] Goodarzi, M.; Freitas, M.P.; Jensen, R. Feature selection and linear/nonlinear regression methods for the accurate prediction of glycogen synthase kinase-3beta inhibitory activities (2009), J. Chem. Inf. Model., 49, 824-832.
[Chan 2009] Chan, M.M.; Cheung, B.K.; Li, J.C.; Chan, L.L.; Lau, A.S. A role for glycogen synthase kinase-3 in antagonizing mycobacterial immune evasion by negatively regulating IL-10 induction (2009), J. Leukoc. Biol., 86, 283-291.
[Kim 2009] Kim, K.H.; Gaisina, I.; Gallier, F.; Holzle, D.; Blond, S.Y.; Mesecar, A.; Kozikowski, A.P. Use of molecular modeling, docking, and 3D-QSAR studies for the determination of the binding mode of benzofuran-3-yl-(indol-3-yl)maleimides as GSK-3beta inhibitors (2009), J. Mol. Model., 15, 1463-1479.
[Cheenpracha 2009] Cheenpracha, S.; Zhang, H.; Mar, A.M.; Foss, A.P.; Foo, S.H.; Lai, N.S.; Jee, J.M.; Seow, H.F.; Ho, C.C.; Chang, L.C. Yeast glycogen synthase kinase-3beta pathway inhibitors from an organic extract of Streptomyces sp. (2009), J. Nat. Prod., 72, 1520-1523.
[van Eersel 2009] van Eersel, J.; Bi, M.; Ke, Y.D.; Hodges, J.R.; Xuereb, J.H.; Gregory, G.C.; Halliday, G.M.; Goetz, J.; Kril, J.J.; Ittner, L.M. Phosphorylation of soluble tau differs in Picks disease and Alzheimers disease brains (2009), J. Neural Transm., 116, 1243-1251.
[Castano 2010] Castano, Z.; Gordon-Weeks, P.R.; Kypta, R.M. The neuron-specific isoform of GSK-3beta is required for axon growth (2010), J. Neurochem., 113, 117-130.
[LaPointe 2009] LaPointe, N.E.; Morfini, G.; Pigino, G.; Gaisina, I.N.; Kozikowski, A.P.; Binder, L.I.; Brady, S.T. The amino terminus of tau inhibits kinesin-dependent axonal transport: implications for filament toxicity (2009), J. Neurosci. Res., 87, 440-451.
[Miura 2009b] Miura, T.; Nishihara, M.; Miki, T. Drug development targeting the glycogen synthase kinase-3beta (GSK-3beta)-mediated signal transduction pathway: role of GSK-3beta in myocardial protection against ischemia/reperfusion injury (2009), J. Pharmacol. Sci., 109, 162-167.
[Osakada 2009] Osakada, F.; Takahashi, M. Drug development targeting the glycogen synthase kinase-3beta (GSK-3beta)-mediated signal transduction pathway: targeting the Wnt pathway and transplantation therapy as strategies for retinal repair (2009), J. Pharmacol. Sci., 109, 168-173.
[Takahashi-Yanaga 2009] Takahashi-Yanaga, F.; Sasaguri, T. Drug development targeting the glycogen synthase kinase-3beta (GSK-3beta)-mediated signal transduction pathway: Inhibitors of the Wnt/beta-catenin signaling pathway as novel anticancer drugs (2009), J. Pharmacol. Sci., 109, 179-183.
[Deming 2009] Deming, D.; Geiger, P.; Chen, H.; Kunnimalaiyaan, M.; Holen, K. ZM336372 induces apoptosis associated with phosphorylation of GSK-3beta in pancreatic adenocarcinoma cell lines (2009), J. Surg. Res., 161, 28-32.
[Jahnke 2009] Jahnke, H.G.; Rothermel, A.; Sternberger, I.; Mack, T.G.; Kurz, R.G.; Paenke, O.; Striggow, F.; Robitzki, A.A. An impedimetric microelectrode-based array sensor for label-free detection of tau hyperphosphorylation in human cells (2009), Lab Chip, 9, 1422-1428.
[Voss 2009] Voss, K.; Gamblin, T.C. GSK-3beta phosphorylation of functionally distinct tau isoforms has differential, but mild effects (2009), Mol. Neurodegener., 4, 18.
[Manceur 2009] Manceur, A.P.; Driscoll, B.D.; Sun, W.; Audet, J. Selective enhancement of the uptake and bioactivity of a TAT-conjugated peptide inhibitor of glycogen synthase kinase-3 (2009), Mol. Ther., 17, 500-507.
[Greco 2009] Greco, S.J.; Sarkar, S.; Casadesus, G.; Zhu, X.; Smith, M.A.; Ashford, J.W.; Johnston, J.M.; Tezapsidis, N. Leptin inhibits glycogen synthase kinase-3beta to prevent tau phosphorylation in neuronal cells (2009), Neurosci. Lett., 455, 191-194.
[Santo 2010] Santo, L.; Vallet, S.; Hideshima, T.; Cirstea, D.; Ikeda, H.; Pozzi, S.; Patel, K.; Okawa, Y.; Gorgun, G.; Perrone, G.; Calabrese, E.; Yule, M.; Squires, M.; Ladetto, M.; Boccadoro, M.; Richardson, P.G.; Munshi, N.C.; Anderson, K.C.; Raje, N. AT7519, a novel small molecule multi-cyclin-dependent kinase inhibitor, induces apoptosis in multiple myeloma via GSK-3beta activation and RNA polymerase II inhibition (2010), Oncogene, 29, 2325-2336.
[Thompson 2009] Thompson, A.J.; Williamson, R.; Schofield, E.; Stephenson, J.; Hanger, D.; Anderton, B. Quantitation of glycogen synthase kinase-3 sensitive proteins in neuronal membrane rafts (2009), Proteomics, 9, 3022-3035.
[Nehme 2015] Nehme, H.; Chantepie, S.; Defert, J.; Morin, P.; Papy-Garcia, D.; Nehme, R. New methods based on capillary electrophoresis for in vitro evaluation of protein tau phosphorylation by glycogen synthase kinase 3-beta (2015), Anal. Bioanal. Chem., 407, 2821-2828.
[Ye 2013] Ye, Q.; Li, M.; Zhou, Y.B.; Cao, J.Y.; Xu, L.; Li, Y.J.; Han, L.; Gao, J.R.; Hu, Y.Z.; Li, J. Design, synthesis, and evaluation of 3-aryl-4-pyrrolyl-maleimides as glycogen synthase kinase-3beta inhibitors (2013), Arch. Pharm., 346, 349-358.
[Saeki 2011] Saeki, K.; Machida, M.; Kinoshita, Y.; Takasawa, R.; Tanuma, S. Glycogen synthase kinase-3beta2 has lower phosphorylation activity to tau than glycogen synthase kinase-3beta1 (2011), Biol. Pharm. Bull., 34, 146-149.
[Liao 2015] Liao, J.C.; Yang, T.T.; Weng, R.R.; Kuo, C.T.; Chang, C.W. TTBK2: a tau protein kinase beyond tau phosphorylation (2015), BioMed Res. Int., 2015, 575170.
[Lund 2012] Lund, H.; Cowburn, R.F.; Gustafsson, E.; Stroemberg, K.; Svensson, A.; Dahllund, L.; Malinowsky, D.; Sunnemark, D. Tau-tubulin kinase 1 expression, phosphorylation and co-localization with phospho-Ser422 tau in the Alzheimers disease brain (2012), Brain Pathol., 23, 378-389.
[Xu 2010] Xu, J.; Sato, S.; Okuyama, S.; Swan, R.J.; Jacobsen, M.T.; Strunk, E.; Ikezu, T. Tau-tubulin kinase 1 enhances prefibrillar tau aggregation and motor neuron degeneration in P301L FTDP-17 tau-mutant mice (2010), FASEB J., 24, 2904-2915.
[Hanger 2011] Hanger, D.P.; Noble, W. Functional implications of glycogen synthase kinase-3-mediated tau phosphorylation (2011), Int. J. Alzheimers Dis., 2011, 352805.
[Kumar Dasappa 2013] Kumar Dasappa, J.; Nagendra, H.G. Preferential selectivity of inhibitors with human tau protein kinase gsk3beta elucidates their potential roles for off-target Alzheimers therapy (2013), Int. J. Alzheimers Dis., 2013, 809386.
[Buescher 2010] Buescher, J.L.; Phiel, C.J. A noncatalytic domain of glycogen synthase kinase-3 (GSK-3) is essential for activity (2010), J. Biol. Chem., 285, 7957-7963.
[Soutar 2010] Soutar, M.P.; Kim, W.Y.; Williamson, R.; Peggie, M.; Hastie, C.J.; McLauchlan, H.; Snider, W.D.; Gordon-Weeks, P.R.; Sutherland, C. Evidence that glycogen synthase kinase-3 isoforms have distinct substrate preference in the brain (2010), J. Neurochem., 115, 974-983.
[Ranganadha Reddy 2014] Ranganadha Reddy, A.; Venkateswarulu, T.; John Babu, D.; Shyamala Devi, N. Homology modeling, simulation and docking studies of Tau-protein kinase (2014), Res. J. Pharm. Technol., 7, 376-388.
[Jiang 2015] Jiang, J.; Wang, Z.H.; Qu, M.; Gao, D.; Liu, X.P.; Zhu, L.Q.; Wang, J.Z. Stimulation of EphB2 attenuates tau phosphorylation through PI3K/Akt-mediated inactivation of glycogen synthase kinase-3beta (2015), Sci. Rep., 5, 11765.
[Marcotte 2020] Marcotte, D.J.; Spilker, K.A.; Wen, D.; Hesson, T.; Patterson, T.A.; Kumar, P.R.; Chodaparambil, J.V. The crystal structure of the catalytic domain of tau tubulin kinase 2 in complex with a small-molecule inhibitor (2020), Acta Crystallogr. Sect. F, 76, 103-108 .
[Ikezu 2020] Ikezu, S.; Ingraham Dixie, K.L.; Koro, L.; Watanabe, T.; Kaibuchi, K.; Ikezu, T. Tau-tubulin kinase 1 and amyloid-beta peptide induce phosphorylation of collapsin response mediator protein-2 and enhance neurite degeneration in Alzheimer disease mouse models (2020), Acta Neuropathol. Commun., 8, 12 .
[Bao 2021] Bao, C.; Bajrami, B.; Marcotte, D.J.; Chodaparambil, J.V.; Kerns, H.M.; Henderson, J.; Wei, R.; Gao, B.; Dillon, G.M. Mechanisms of regulation and diverse activities of tau-tubulin kinase (TTBK) isoforms (2021), Cell. Mol. Neurobiol., 41, 669-685 .
[Nieding 2016] Nieding, K.; Matschke, V.; Meuth, S.G.; Lang, F.; Seebohm, G.; Strutz-Seebohm, N. Tau tubulin kinase TTBK2 sensitivity of glutamate receptor GluK2 (2016), Cell. Physiol. Biochem., 39, 1444-1452 .
[Nozal 2019] Nozal, V.; Martinez, A. Tau tubulin kinase 1 (TTBK1), a new player in the fight against neurodegenerative diseases (2019), Eur. J. Med. Chem., 161, 39-47 .
[Jana 2020] Jana, S.; Singh, S.K. Identification of human tau-tubulin kinase 1 inhibitors an integrated e-pharmacophore-based virtual screening and molecular dynamics simulation (2020), J. Biomol. Struct. Dyn., 38, 886-900 .
[Cortes-Gomez 2020] Cortes-Gomez, M.; Llorens-Alvarez, E.; Alom, J.; del Ser, T.; Avila, J.; Saez-Valero, J.; Garcia-Ayllon, M. Tau phosphorylation by glycogen synthase kinase 3beta modulates enzyme acetylcholinesterase expression (2020), J. Neurochem., 157, 2091-2105 .
[Llorach-Pares 2018] Llorach-Pares, L.; Nonell-Canals, A.; Avila, C.; Sanchez-Martinez, M. Kororamides, convolutamines, and indole derivatives as possible tau and dual-specificity kinase inhibitors for Alzheimer's disease A computational study (2018), Mar. Drugs, 16, 386 .
[Bernatik 2020] Bernatik, O.; Pejskova, P.; Vyslouzil, D.; Hanakova, K.; Zdrahal, Z.; Cajanek, L. Phosphorylation of multiple proteins involved in ciliogenesis by tau tubulin kinase 2 (2020), Mol. Biol. Cell, 31, 1032-1046 .